Caption: Identifying wheat CLAVATA pathway components.(a) The evolutionary relationships of wheat relatives showing the history of polyploidisation in bread wheat (Triticum aestivum) evolution. The T. aestivum genome comprises A, B and D genomes derived from Triticum urartu (A), an unknown relative of Aegilops speltoides (B) and Aegilops tauschii (D). Adapted from (Levy & Feldman, 2022).(b) Schematic showing that the canonical Arabidopsis thaliana CLAVATA (CLV) pathway comprises CLV3‐like peptides, CLV1, BAM1, RPK2, CLV2 and CRN receptor‐like kinases and the WUSCHEL transcription factor. Solid lines represent direct interactions and dashed lines represent indirect interactions. Arrows represent positive regulation and bars represent negative regulation. Adapted from Fletcher (2018)
Paper: Phylogeny, chromosomal mapping and expression analyses of wheat CLAVATA pathway components suggest differential selection on receptor‐like kinases, CLEs and T3 WOXes. Katie Jeal, et al. Plant J. 2025 Dec 04;124(5). PMC12677920, F1
Pathway figure: Identifying wheat CLAVATA pathway components
